Caption: A schematic of IL-6 and IL-6 receptor interactions. A. Soluble gp130, an antagonist of IL-6 activity. Serum IL-6 binds with sIL-6Rα. This complex in turn binds to sgp130. Soluble gp130 thereby competitively antagonizes the binding of the IL-6-sIL-6Rα complex to membrane-bound gp130, and thereby inhibits IL-6 effects on this cell. B. Membrane-bound gp130 and membrane-bound IL-6Rα. Membrane-bound IL-6Rα is restricted in location and is found in only select cell types, whereas gp130 is ubiquitous. In this case, serum IL-6 complexes with membrane-bound IL-6Rα and then associates with membrane-bound gp130, to generate a signaling-capable hexameric complex. As classically described, signaling is mediated proximally by the Jak kinases and STAT proteins. Phosphorylation of STAT proteins by the Jak kinases and their subsequent translocation to the nucleus induces gene transcription. The Jak kinases, with the help of tyrosine phosphatase, SHP2, also activate a series of additional kinases (Ras, Raf, Mek, and ERK), which in turn eventually phosphorylate a transcription factor (TF) and thereby induce gene transcription. A third pathway, not illustrated involves PI3K (see text for details). C. Soluble IL-6Rα, an agonist for IL-6 activities. Soluble IL-6Rα binds to serum IL-6. This complex then engages membrane-bound gp130, which is found on most cells, to transduce signal in those cells that lack membrane-bound IL-6Rα. This phenomenon, termed “trans-signaling,” allows IL-6 to target multiple cell types. Adapted from Arthritis Res. 2002; 4(suppl 3): S233-S242,Biochem J. 2003; 374(pt 1):1–20,Crit Care Med. 2005; 33(8):1839–1844, and Acta Biochim Pol. 2003; 50(3):603–611.72 IL indicates interleukin; gp, glycoprotein; sIL-6Rα, soluble IL-6Rα STAT, signal transducer and activator of transcription.
Paper: Interleukin-6 in Surgery, Trauma, and Critical Care: Part I: Basic Science. Randeep S. Jawa, et al. J Intensive Care Med. 2011 Jan-Feb;26(1):3-12. PMC6209321, F2
Pathway figure: Schematic of IL-6 and IL-6 receptor interactions
